Pathway figure: Pathomechanisms of FTD that might involve iron imbalance
Paper: The Underestimated Role of Iron in Frontotemporal Dementia: A Narrative Review. Sara Ferretti, et al. Int J Mol Sci. 2024 Dec;25(23). PMC11640923, F5
Text mining of the figure suggests these Homo sapiens genes: FTMT, NCOA4, UBQLN2, FUS, TAF15, EWSR1

Caption: Pathomechanisms of FTD that might involve iron imbalance. Iron metabolism dysfunctions may lead to mitochondrial low iron levels with the possible dysregulation of heme and iron sulfur cluster (ISC) synthesis. A paucity of ISCs and heme may lead to dysfunctions of the electron transport chain and altered mitochondrial membrane potential (Δψ). Together with oxidative phosphorylation impairment, high mitochondrial iron may lead to oxidative stress with the production of excess reactive oxygen species (ROS) that may result in mitochondrial DNA (mtDNA) damage or defects in mitochondrial morphology, fission and fusion dynamics, trafficking and quality control through the mitophagy pathway. Mitochondrial ferritin (FTMT) may buffer excess iron and protect against oxidative damage. Excess cellular iron entry or excess release from ferritin through ferritinophagy, together with mitochondrial dysfunctions, may trigger ROS production in neurons, leading to lipid peroxidation and the activation of ferroptotic cellular death. The release of damaged nuclear and mitochondrial DNA due to oxidative stress may trigger, together with neuroinflammation, the activation of stimulator of interferon genes (STING) that may exacerbate ferroptosis through the activation of ferritinophagy and further release of harmful iron. The activation of the sequestosome 1/protein 62/kelch-like ECH associated protein 1/NFE2-like bZIP transcription factor 2 (SQSTM1/p62/KEAP1/NRF2) signaling pathway, also involved in the regulation of iron-related genes, may inhibit ferroptosis. Iron dyshomeostasis can trigger microtubule-associated protein tau (MAPT/TAU) aggregation directly through the generation of ROS or through the modulation of MAPT/TAU phosphorylation. Oxidative stress and ROS production derived from iron dyshomeostasis could also affect the aggregation of further proteins observed in FTD-associated inclusions, like TAR DNA binding protein (TARDBP/TDP43), fused in Sarcoma (FUS), EWS RNA binding protein 1 (EWSR1), TATA-box binding protein associated factor 15 (TAF15), ubiquilin 2 (UBQLN2) and the dipeptide repeats (DPRs) derived from the translation of the hexanucleotide repeat region of the C9orf72 gene
